Reaction: 2 N5-formyl-N5-hydroxy-L-ornithine (MNXM12420) + L-lysine (MNXM1364268) + 2 L-threonine (MNXM142) + 2 L-serine (MNXM737787) + L-arginine (MNXM739527) + L-glutamate (MNXM741173) + L-tyrosine (MNXM76) + L-2,4-diaminobutanoate (MNXM840) = H(+) (MNXM1) + ferribactin (MNXM727040) + 12 H2O (WATER)
Mass and charge balanced.
Compounds:
- N5-formyl-N5-hydroxy-L-ornithine (MNXM12420; metacycM:CPD-12097), C6H12N2O4, charge 0, SMILES [NH3+][C@@H](CCCN(O)C=O)C(=O)[O-]
- L-lysine (MNXM1364268; chebi:32551), C6H15N2O2, charge 1, SMILES [NH3+]CCCC[C@H]([NH3+])C(=O)[O-]
- L-threonine (MNXM142; chebi:57926), C4H9NO3, charge 0, SMILES C[C@@H](O)[C@H]([NH3+])C(=O)[O-]
- L-serine (MNXM737787; chebi:33384), C3H7NO3, charge 0, SMILES [NH3+][C@@H](CO)C(=O)[O-]
- L-arginine (MNXM739527; chebi:32682), C6H15N4O2, charge 1, SMILES NC(=[NH2+])NCCC[C@H]([NH3+])C(=O)[O-]
- L-glutamate (MNXM741173; chebi:29985), C5H8NO4, charge -1, SMILES [NH3+][C@@H](CCC(=O)[O-])C(=O)[O-]
- L-tyrosine (MNXM76; chebi:58315), C9H11NO3, charge 0, SMILES [NH3+][C@@H](CC1=CC=C(O)C=C1)C(=O)[O-]
- L-2,4-diaminobutanoate (MNXM840; chebi:58761), C4H11N2O2, charge 1, SMILES [NH3+]CC[C@H]([NH3+])C(=O)[O-]
- H(+) (MNXM1; mnx:PROTON), H, charge 1, SMILES [H+]
- ferribactin (MNXM727040; metacycM:CPD-12098), C56H91N18O21, charge 1, SMILES CC(O)[C@@H]1NC(=O)[C@H](CCCN(O)C=O)NC(=O)[C@@H](NC(=O)[C@H](CCCN(O)C=O)NC(=O)[C@H](CO)NC(=O)[C@H](CCCNC(N)=[NH2+])NC(=O)[C@H](CO)NC(=O)[C@@H]2CCN=C(C(CC3=CC=C(O)C=C3)NC(=O)CC[C@H]([NH3+])C(=O)[O-])N2)CCCCNC(=O)[C@H](C(C)O)NC1=O
- H2O (WATER; mnx:WATER), H2O, charge 0, SMILES [H]O[H]

The same reaction in each source database:
- ModelSEED: L-Glutamate + L-Lysine + L-Arginine + 2 L-Serine + L-Tyrosine + 2 L-Threonine + L-2,4-Diaminobutyrate + 2 N5-formyl-N5-hydroxy-L-ornithine = 12 H2O + ferribactin

Names: RXN-11126.c

Source identifiers: ModelSEED rxn21417
MetaNetX MNXR175924
